NADH-ubiquinone oxidoreductase chain 4 (gene MT-ND4, UniProt P03910, BMDBP00319)

Organism: Bos taurus
Type: enzyme
EC: 7.1.1.2
General function: Energy production and conversion
Specific function: Core subunit of the mitochondrial membrane respiratory chain NADH dehydrogenase (Complex I) that is believed to belong to the minimal assembly required for catalysis. Complex I functions in the transfer of electrons from NADH to the respiratory chain. The immediate electron acceptor for the enzyme is believed to be ubiquinone.

Associated metabolites
NAD; Ubiquinol; QH2; NADH; Ubiquinone; Ubiquinol-6